Organism: Homo sapiens

## Subunits
Cyclic AMP-responsive element-binding protein 1 (CREB1, UniProt P16220). This protein binds the cAMP response element (CRE), a sequence present in many viral and cellular promoters. CREB stimulates transcription on binding to the CRE. Transcription activation is enhanced by the TORC coactivators which act independently of Ser-133 phosphorylation. Implicated in synchronization of circadian rhythmicity
LIM domain transcription factor LMO4 (LMO4, UniProt P61968). Probable transcriptional factor.

Enzyme or complex: LMO4-CREB complex